ricolinostat
Homo sapiens, Comparative Toxicogenomics Database, MeSH C572255

Ricolinostat results in increased phosphorylation of protein:
- EIF2AK3, EIF2S1 (PMID 22262760)

Ricolinostat affects the phosphorylation of protein:
- ERN1 (PMID 22262760)

Ricolinostat results in decreased expression of protein:
- ESRRA (PMID 34524571)

Ricolinostat results in decreased activity of protein:
- HDAC6 (PMID 22262760)

Interactions in context:
- ricolinostat promotes the reaction [Bortezomib results in increased cleavage of CASP3 protein] (PMID 22262760)
- ricolinostat promotes the reaction [Bortezomib results in increased cleavage of CASP8 protein] (PMID 22262760)
- [ricolinostat co-treated with Bortezomib] results in increased cleavage of CASP9 protein (PMID 22262760)
- Bortezomib promotes the reaction [ricolinostat results in increased phosphorylation of EIF2AK3 protein] (PMID 22262760)
- Bortezomib affects the reaction [ricolinostat results in increased phosphorylation of EIF2S1 protein] (PMID 22262760)
- Bortezomib affects the reaction [ricolinostat affects the phosphorylation of ERN1 protein] (PMID 22262760)
- ricolinostat promotes the reaction [Bortezomib results in increased cleavage of PARP1 protein] (PMID 22262760)
- [ricolinostat co-treated with Bortezomib] results in increased expression of XBP1 protein alternative form (PMID 22262760)

Effects on cell and tissue processes:
- ricolinostat inhibits the reaction [[Bortezomib results in increased aggresome assembly] which results in increased aggresome], in Blood, Cell Line, Tumor (PMID 22262760)
- [Bortezomib co-treated with ricolinostat] results in increased alpha-tubulin acetylation, in Blood, Cell Line, Tumor (PMID 22262760)
- [ricolinostat results in decreased activity of HDAC6 protein] which results in increased alpha-tubulin acetylation, in Blood, Cell Line, Tumor (PMID 22262760)
- [ricolinostat results in decreased activity of HDAC6 protein] which results in increased alpha-tubulin acetylation, in Blood, Tumor Cells, Cultured (PMID 22262760)
- ricolinostat results in increased alpha-tubulin acetylation, in Blood, Cell Line, Tumor (PMID 22262760)
- ricolinostat results in increased alpha-tubulin acetylation, in Blood, Tumor Cells, Cultured (PMID 22262760)
- Bortezomib promotes the reaction [ricolinostat results in increased apoptotic process], in Blood, Cell Line, Tumor (PMID 22262760)
- ricolinostat promotes the reaction [Bortezomib results in increased apoptotic process], in Blood, Cell Line, Tumor (PMID 22262760)
- ricolinostat results in increased apoptotic process, in Blood, Cell Line, Tumor (PMID 22262760)
- Bortezomib promotes the reaction [ricolinostat results in decreased cellular metabolic process], in Blood, Cell Line, Tumor (PMID 22262760)
- ricolinostat affects cellular metabolic process, in T-Lymphocytes, Cells, Cultured (PMID 22262760)
- ricolinostat affects cellular metabolic process, in Leukocytes, Mononuclear (PMID 22262760)
- ricolinostat promotes the reaction [Bortezomib results in decreased cellular metabolic process], in Blood, Cell Line, Tumor (PMID 22262760)
- ricolinostat results in decreased cellular metabolic process, in Blood, Cell Line, Tumor (PMID 22262760)
- ricolinostat results in decreased cellular metabolic process, in Blood, Tumor Cells, Cultured (PMID 22262760)
- ESRRA protein inhibits the reaction [ricolinostat results in increased negative regulation of cell population proliferation], in Bone and Bones, Cell Line, Tumor (PMID 34524571)
- ricolinostat promotes the reaction [Cisplatin results in increased negative regulation of cell population proliferation], in Bone and Bones, Cell Line, Tumor (PMID 34524571)
- ricolinostat promotes the reaction [Doxorubicin results in increased negative regulation of cell population proliferation], in Bone and Bones, Cell Line, Tumor (PMID 34524571)
- ricolinostat results in increased negative regulation of cell population proliferation, in Bone and Bones, Cell Line, Tumor (PMID 34524571)
- [Bortezomib co-treated with ricolinostat] results in increased protein ubiquitination, in Blood, Cell Line, Tumor (PMID 22262760)
- Bortezomib promotes the reaction [ricolinostat results in increased protein ubiquitination], in Blood, Cell Line, Tumor (PMID 22262760)
- ricolinostat promotes the reaction [Bortezomib results in increased protein ubiquitination], in Blood, Cell Line, Tumor (PMID 22262760)
- ricolinostat results in increased protein ubiquitination, in Blood, Cell Line, Tumor (PMID 22262760)
- ricolinostat inhibits the reaction [[Cisplatin results in decreased response to cisplatin] which results in increased expression of ESRRA protein], in Bone and Bones, Cell Line, Tumor (PMID 34524571)
- ricolinostat inhibits the reaction [[Doxorubicin results in decreased response to doxorubicin] which results in increased expression of ESRRA protein], in Bone and Bones, Cell Line, Tumor (PMID 34524571)
- ricolinostat results in increased response to xenobiotic stimulus, in Bone and Bones, Cell Line, Tumor, Heterografts (PMID 34524571)
- [ricolinostat results in increased response to xenobiotic stimulus] which results in increased susceptibility to Doxorubicin, in Bone and Bones, Cell Line, Tumor, Heterografts (PMID 34524571)
- [ricolinostat results in increased response to xenobiotic stimulus] which results in increased susceptibility to XCT790, in Bone and Bones, Cell Line, Tumor, Heterografts (PMID 34524571)
